# mini-ykkC - Ralstonia

Organism: Ralstonia
Source: RegPrecise 3
Regulator type: RNA regulatory element
Genomes: Cupriavidus taiwanensis (1 genes); Ralstonia eutropha JMP134 (2 genes)

Regulated gene orthologs, most conserved first:
- ykkC (Quaternary ammonium compound-resistance protein sugE): 1 of 2 genomes (RALTA_B1859)
- ucaA (Urea carboxylase (EC 6.3.4.6)): 1 of 2 genomes (Reut_B4883)
- ucaB (Allophanate hydrolase (EC 3.5.1.54)): 1 of 2 genomes (Reut_B4882)

Biological process: Multidrug resistance
Regulator family: RF01068
